Interaction among differentially modulated genes in the apoptosis biochemical pathway, using KEGG, after hgf-FNDF-LC50 and SCFA-LC50 treatments
The fermented non-digestible fraction of common bean (Phaseolus vulgaris L.) triggers cell cycle arrest and apoptosis in human colon adenocarcinoma cells. R. K. Cruz-Bravo, et al. Genes Nutr. 2014 Jan;9(1):359. PMC3896626, F2

Automatic matches of the figure's words to Homo sapiens gene names (unchecked): CASP6, FAS, FADD, TRADD, TNF, BID, BCL2, NGF, BAD, IL3, ATM, BAX
